# Topoisomerase I inhibitor
KEGG drug group DG01526

## Class
* Antineoplastic
* DG01529  Topoisomerase inhibitor

## Members
* Topotecan
* D08618  Topotecan (BAN)
* D02168  Topotecan hydrochloride (USAN); Nogitecan hydrochloride (JAN)  <JP/US>
* Irinotecan
* D08086  Irinotecan (INN)
* D01061  Irinotecan hydrochloride (USP); Irinotecan hydrochloride hydrate (JP19)  <JP/US>
* D10642  Irinotecan sucrosofate (USAN)
* Etirinotecan pegol
* D10367  Etirinotecan pegol (USAN/INN)
* D10422  Etirinotecan pegol tetrahydrochloride (USAN)
* D10427  Etirinotecan pegol tetratriflutate (USAN)
* D03225  Belotecan hydrochloride (USAN)
* D01432  Exatecan mesylate (USAN); Exatecan mesilate hydrate (JAN)
* D03954  Edotecarin (USAN/INN)
* D04031  Rubitecan (USAN/INN)
* D04822  Lurtotecan dihydrochloride (USAN)
* D05385  Pegamotecan (USAN)
* D09327  Cositecan (USAN)
* D09679  Tenifatecan (USAN/INN)
* D10464  Firtecan pegol (USAN/INN)
* D12919  Samrotecan (USAN/INN)
* D12977  Pamirtecan (USAN)
* D13047  Brengitecan (USAN)
* D13150  Tocentecan (USAN/INN)

## Comment
* Antineoplastic
* ATC code: L01CE
